A biochemical reaction

Equation
ATP + 3-Hydroxybenzoate + CoA <=> AMP + Diphosphate + 3-Hydroxybenzoyl-CoA

Compounds
ATP (C00002, C10H16N5O13P3)
CoA (C00010, C21H36N7O16P3S)
Diphosphate (C00013, H4P2O7)
AMP (C00020, C10H14N5O7P)
3-Hydroxybenzoate (C00587, C7H6O3)
3-Hydroxybenzoyl-CoA (C05195, C28H40N7O18P3S)

Substrate-product pairs
CoA / 3-Hydroxybenzoyl-CoA (RC00004)
3-Hydroxybenzoate / 3-Hydroxybenzoyl-CoA (RC00174)

The reaction described above: 3-hydroxybenzoate:CoA ligase (AMP-forming)
KEGG reaction R09589

Enzymes
3-hydroxybenzoate---CoA ligase (EC 6.2.1.37)

Cross-references
RHEA: 25073
